Relations of Homo sapiens IRGQ in Comparative Toxicogenomics Database, through Pathway Commons
Pathway Commons computed the links between genes from records about chemicals. Many just mean that two genes share a chemical or a treatment in the cited papers.

IRGQ has its expression controlled by DLGAP1-AS2 [PMID 33656867]; FGF2 [PMID 37664457].
IRGQ has its state changed by OGA.
IRGQ is affected by CGP 52608 [PMID 28238834]; acrolein [PMID 32699268]; alpha-pinene [PMID 32699268]; aristolochic acid A [PMID 33212167]; bisphenol A [PMID 37567409]; cisplatin [PMID 27392435]; dicrotophos [PMID 28302478]; doxorubicin [PMID 29803840]; enzyme inhibitor [PMID 23301498]; ivermectin [PMID 32959892]; lead(0) [PMID 28903495]; ozone [PMID 32699268, 35430440]; sunitinib [PMID 31533062]; torcetrapib [PMID 23228038]; urethane [PMID 28818685]; valproic acid [PMID 23179753, 25979313, 29154799]; volatile organic compound [PMID 32699268].
IRGQ is in a complex with RORA.